Curated chemical-gene interactions, Comparative Toxicogenomics Database
Organism: Homo sapiens

Interactions in context:
- the compound inhibits the reaction [Serotonin binds to and results in increased activity of [HTR3A protein binds to HTR3A protein]] (PMID 17360702)
- the compound inhibits the reaction [Serotonin binds to and results in increased activity of [HTR3A protein binds to HTR3B protein]] (PMID 17360702)

Compound: Hexanols (MeSH D000441)
